An enzyme

Reaction:
an aryl dialkyl phosphate + H2O = dialkyl phosphate + an aryl alcohol

Reactions in KEGG:
Parathion + H2O <=> Diethylthiophosphoric acid + 4-Nitrophenol (R05421)
Aryl dialkyl phosphate + H2O <=> Dialkyl phosphate + Phenol (R03979)
Paraoxon + H2O <=> Diethylphosphoric acid + 4-Nitrophenol (R05548)

Substrates:
aryl dialkyl phosphate; H2O

Products:
dialkyl phosphate; phenol

Pathways:
Aminobenzoate degradation (map00627)
Microbial metabolism in diverse environments (map01120)

This enzyme is aryldialkylphosphatase.
EC 3.1.8.1
Class: Hydrolases > Acting on ester bonds > Phosphoric-triester hydrolases
Systematic name: aryltriphosphate dialkylphosphohydrolase
Also called: organophosphate hydrolase; paraoxonase; A-esterase; aryltriphosphatase; organophosphate esterase; esterase B1; esterase E4; paraoxon esterase; pirimiphos-methyloxon esterase; OPA anhydrase (ambiguous); organophosphorus hydrolase; phosphotriesterase; paraoxon hydrolase; OPH; organophosphorus acid anhydrase

Comment:
Acts on organophosphorus compounds (such as paraoxon) including esters of phosphonic and phosphinic acids. Inhibited by chelating agents; requires divalent cations for activity. Previously regarded as identical with EC 3.1.1.2 arylesterase.

Orthologs:
arylesterase / paraoxonase (PON, K01045): human PON1, PON2, PON3

History:
EC 3.1.8.1 created 1989

References:
ALDRIDGE WN. Serum esterases.  I.  Two types of esterase (A and B) hydrolysing p-nitrophenyl acetate, propionate and butyrate, and a method for their determination. Biochem J 53:110-7 (1953) PMID:13032041
Bosmann HB. Membrane marker enzymes. Characterization of an arylesterase of guinea pig cerebral cortex utilizing p-nitrophenyl acetate as substrate. Biochim Biophys Acta 276:180-91 (1972) PMID:5047702
Mackness MI et al. Distinction between 'A'-esterases and arylesterases. Implications for esterase classification. Biochem J 245:293-6 (1987) PMID:2822017
MAIN AR. The differentiation of the A-type esterases in sheep serum. Biochem J 75:188-95 (1960) PMID:14420012
In: Reiner E et al.
